MNXR155197: Choline phosphotransferase(C16:0,C18:1)

Reaction: Diacylglycerol(plasmodium,C16:0,C18:1) (MNXM1092765) + CDP-choline (MNXM1103046) = Phosphatidyl choline(plasmodium,C16:0,C18:1) (MNXM1093827) + CMP (MNXM1103302)
Not balanced or not checked.
Compounds:
- Diacylglycerol(plasmodium,C16:0,C18:1) (MNXM1092765; biggM:dag_pf_16_0_18_1)
- CDP-choline (MNXM1103046; chebi:58779), C14H25N4O11P2, charge -1, SMILES C[N+](C)(C)CCOP(=O)([O-])OP(=O)([O-])OC[C@H]1O[C@@H](N2C=CC(N)=NC2=O)[C@H](O)[C@@H]1O
- Phosphatidyl choline(plasmodium,C16:0,C18:1) (MNXM1093827; biggM:pchol_pf_16_0_18_1)
- CMP (MNXM1103302; chebi:60377), C9H12N3O8P, charge -2, SMILES NC1=NC(=O)N([C@@H]2O[C@H](COP(=O)([O-])[O-])[C@@H](O)[C@H]2O)C=C1

The same reaction in each source database:
- BiGG CEPTC_16_0_18_3 (Choline phosphotransferase(C16:0,C18:1)): CMP C9H12N3O8P + H+ + Phosphatidyl choline(plasmodium,C16:0,C18:1) = CDPcholine C14H25N4O11P2 + Diacylglycerol(plasmodium,C16:0,C18:1)
